cd180 (ZFIN:ZDB-GENE-070705-323)
GO-CAM causal activity model. Organism: Danio rerio.

Annotated activities:
- cd180 acts causally upstream of or within defense response to virus [PMID 25681741]